Unassigned in Klebsiella pneumoniae subsp. pneumoniae MGH 78578
Subsystem of iYL1228, a genome-scale metabolic model of Klebsiella pneumoniae subsp. pneumoniae MGH 78578. It holds 20 reactions and 28 genes.

1. Trans-aconitate methyltransferase (ACONMT), EC 2.1.1.144
   Trans-Aconitate + S-Adenosyl-L-methionine -> E-3-carboxy-2-pentenedioate 6-methyl ester + S-Adenosyl-L-homocysteine  (cytosol)
   Genes: KPN_01646

2. Betaine-aldehyde dehydrogenase (BETALDHx), EC 1.2.1.8
   Betaine aldehyde + H2O + NAD+ -> Glycine betaine + 2 H+ + NADH  (cytosol)
   Genes: KPN_00585

3. Apolipoprotein N-acyltransferase (phosphatidylethanolamine, periplasm) (ALPATE160pp)
   Applipoprotein + Phosphatidylethanolamine (dihexadecanoyl, n-C16:0) -> 2-Acyl-sn-glycero-3-phosphoethanolamine (n-C16:0) + Lipoprotein  (periplasm)
   Genes: lpp [KPN_02134] and lnt [KPN_00682]

4. Catalase (CAT), EC 1.11.1.21, 1.11.1.6
   2 Hydrogen peroxide -> 2 H2O + O2  (cytosol)
   Genes: katE [KPN_01236] or KPN_01819

5. Betaine-aldehyde dehydrogenase (BETALDHy), EC 1.2.1.8
   Betaine aldehyde + H2O + NADP+ -> Glycine betaine + 2 H+ + NADPH  (cytosol)
   Genes: KPN_00585

6. Apolipoprotein N-acyltransferase (phosphatidylglycerol, periplasm) (ALPATG160pp)
   Applipoprotein + Phosphatidylglycerol (dihexadecanoyl, n-C16:0) -> 2-Acyl-sn-glycero-3-phosphoglycerol (n-C16:0) + Lipoprotein  (periplasm)
   Genes: lpp [KPN_02134] and lnt [KPN_00682]

7. Cyanide sulfurtransferase (CYANST), EC 2.8.1.1
   Hydrogen cyanide + Thiosulfate -> H+ + Sulfite + Thiocyanate  (cytosol)
   Genes: glpE [KPN_03791]

8. DsbA protein reoxidation reaction (aerobic) (DSBAO1)
   Periplasmic protein disulfide isomerase I (reduced) [periplasm] + Ubiquinone-8 [cytosol] -> Periplasmic protein disulfide isomerase I (oxidized) [periplasm] + Ubiquinol-8 [cytosol]
   Genes: dsbA [KPN_04170] and dsbB [KPN_02313]

9. DsbA protein reoxidation reaction (anaerobic) (DSBAO2)
   Periplasmic protein disulfide isomerase I (reduced) [periplasm] + Menaquinone 8 [cytosol] -> Periplasmic protein disulfide isomerase I (oxidized) [periplasm] + Menaquinol 8 [cytosol]
   Genes: dsbA [KPN_04170] and dsbB [KPN_02313]

10. DsbC:glutathione thiotransferase (DSBCGT)
   Protein disulfide isomerase II (oxidized) + 2 Reduced glutathione -> Protein disulfide isomerase II (reduced) + Oxidized glutathione  (periplasm)
   Genes: dsbC [KPN_03321]

11. DsbD reductase (DSBDR)
   Fused thiol:disulfide interchange protein (oxidized) + Reduced thioredoxin -> Fused thiol:disulfide interchange protein (reduced) + Oxidized thioredoxin  (cytosol)
   Genes: (dsbD [KPN_04526] and trxA [KPN_04282]) or (dsbD [KPN_04526] and trxC [KPN_02905])

12. DsbG:glutathione thiotransferase (DSBGGT)
   Periplasmic disulfide isomerase/thiol-disulphide oxidase (oxidized) + 2 Reduced glutathione -> Periplasmic disulfide isomerase/thiol-disulphide oxidase (reduced) + Oxidized glutathione  (periplasm)
   Genes: dsbG [KPN_00649]

13. Glutaredoxin reductase (GRXR), EC 1.8.4.2
   Glutaredoxin (oxidized) + 2 Reduced glutathione -> Glutaredoxin (reduced) + Oxidized glutathione  (cytosol)
   Genes: ydhD [KPN_01992] or grxC [KPN_03954] or grxA [KPN_00880]

14. Flavodoxin reductase (NADPH) (FLDR), EC 1.19.1.1
   Flavodoxin (oxidized) - obsolete + H+ + NADPH -> Flavodoxin (reduced) - obsolete + NADP+  (cytosol)
   Genes: (fpr [KPN_04002] and fldB [KPN_03323]) or (fpr [KPN_04002] and fldA [KPN_00707])

15. HCO3 equilibration reaction (HCO3E), EC 4.2.1.1
   CO2 + H2O <-> H+ + Bicarbonate  (cytosol)
   Genes: KPN_02014 or yadF [KPN_00134]

16. Selenophosphate synthase (SELNPS), EC 2.7.9.3
   ATP C10H12N5O13P3 + H2O + Selenide -> AMP C10H12N5O7P + Phosphate + Selenophosphate  (cytosol)
   Genes: selD [KPN_01207]

17. Superoxide dismutase (SPODM), EC 1.15.1.1
   2 H+ + 2 Superoxide anion -> Hydrogen peroxide + O2  (cytosol)
   Genes: sodA [KPN_04217] or sodB [KPN_01994]

18. Hydrogen peroxide reductase (thioredoxin) (THIORDXi), EC 1.11.1.15, 1.11.1.16
   Hydrogen peroxide + Reduced thioredoxin -> 2 H2O + Oxidized thioredoxin  (cytosol)
   Genes: (bcp [KPN_02814] and trxC [KPN_02905]) or (bcp [KPN_02814] and trxA [KPN_04282])

19. Superoxide dismutase (SPODMpp), EC 1.15.1.1
   2 H+ + 2 Superoxide anion -> Hydrogen peroxide + O2  (periplasm)
   Genes: sodC [KPN_01985]

20. Phosphonate hydrogenase (periplasm) (PPTHpp)
   H2O + Phosphonate -> Hydrogen + Phosphate  (periplasm)
   Genes: phoA [KPN_00327]